Organism: Homo sapiens
Source: UniProt family, family

Members (3):
ANKRD34A, ANKRD34B, ANKRD34C

Category: ANKRD34